Pentosan
KEGG compound C06016

Reactions
  UDP-D-xylose <=> Pentosan + UDP (R01474)
  UDP-L-arabinose <=> Pentosan + UDP (R03079)
  Pentosan + H2O <=> Pentosan + D-Xylose (R04937, EC 3.2.1.-)
  Pentosan + H2O <=> Pentosan + L-Arabinose (R04938, EC 3.2.1.-)

Comment
  Homopolysaccharide which yield pentoses on hydrolysis.

Cross-references
  PubChem: 8288
  ChEBI: 15447
